Biosynthesis of laidlomycin in Streptomyces sp. CS684

Organism: Streptomyces sp. CS684 (NCBI taxon 272618)
Biosynthetic class: PKS
Locus: JQ793783.1
Annotation: completeness unknown, quality questionable.

Compounds
- laidlomycin: C37H62O12, 698.4241 Da; SMILES CCC(=O)OC(C(C)C1OC2(CCC(C)(O2)C2CCC(C)(O2)C2OC(CC2C)C2OC(O)(CO)C(C)CC2C)CC(O)C1C)C(C)C(O)=O; bioactivity: antibacterial, cytotoxic; database ids npatlas:NPA016744, pubchem:91790

Genes, in cluster order
- AFL48545.1: hypothetical protein
- AFL48544.1: putative cytochrome c oxidase
- AFL48547.1: putative histidine kinase sensor. predicted role: regulatory
- AFL48546.1: putative magnesium/manganese-dependent protein phosphatase. predicted role: other
- ladA (AFL48521.1): beta-ketosynthase. predicted role: biosynthetic; domain order PKS_Docking_Nterm - PKS_KS(Modular-KS)
- ladBI (AFL48522.1): Epoxide hydrolase. predicted role: biosynthetic, additional; domains PF00561, Abhydrolase_6
- ladT (AFL48523.1): laidlomycin efflux protein. predicted role: transport
- ladRI (AFL48548.1): Transcription regulator (TetR family). predicted role: regulatory
- ladD (AFL48524.1): Thioesterase. predicted role: biosynthetic, additional; domain order Thioesterase
- ladSI (AFL48525.1): laidlomycin polyketide synthase (loading module and module 1). predicted role: biosynthetic; domain order PKS_KS(Hybrid-KS) - PKS_AT - ACP - PKS_KS(Modular-KS) - PKS_AT - PKS_DH - ACP - PKS_Docking_Cterm
- ladSII (AFL48526.1): laidlomycin polyketide synthase (module 2). predicted role: biosynthetic; domain order PKS_Docking_Nterm - PKS_KS(Modular-KS) - PKS_AT - PKS_DH - PKS_ER - PKS_KR - ACP - PKS_Docking_Cterm
- ladSIII (AFL48527.1): laidlomycin polyketide synthase (module 3 and module 4). predicted role: biosynthetic; domain order PKS_Docking_Nterm - PKS_KS(Modular-KS) - PKS_AT - PKS_DH - PKS_KR - PKS_PP - PKS_KS(Modular-KS) - PKS_AT - PKS_DH - PKS_ER - PKS_KR - PKS_PP - PKS_Docking_Cterm
- ladSIV (AFL48529.1): laidlomycin polyketide synthase (module 5 and module 6). predicted role: biosynthetic; domain order PKS_Docking_Nterm - PKS_KS(Modular-KS) - PKS_AT - PKS_DH - PKS_KR - ACP - PKS_KS(Modular-KS) - PKS_AT - PKS_DH - PKS_ER - PKS_KR - PKS_PP - PKS_Docking_Cterm
- ladSV (AFL48528.1): laidlomycin polyketide synthase (module 7 and module 8). predicted role: biosynthetic; domain order PKS_Docking_Nterm - PKS_KS(Modular-KS) - PKS_AT - PKS_DH - PKS_KR - ACP - PKS_KS(Modular-KS) - PKS_AT - PKS_DH - PKS_ER - PKS_KR - ACP - PKS_Docking_Cterm
- ladSVI (AFL48520.1): laidlomycin polyketide synthase (module 9). predicted role: biosynthetic; domain order PKS_Docking_Nterm - PKS_KS(Modular-KS) - PKS_AT - PKS_KR - PKS_PP - PKS_Docking_Cterm
- ladBII (AFL48550.1): epoxide hydrolase. predicted role: biosynthetic, additional
- ladCI (AFL48530.1): epoxidase
- ladCII (AFL48531.1): Epoxidase
- ladSVIII (AFL48532.1): laidlomycin polyketide synthase (module 11 and module 12). predicted role: biosynthetic; domain order PKS_Docking_Nterm - PKS_KS(Modular-KS) - PKS_AT - PKS_KR - PKS_PP - PKS_KS(Modular-KS) - PKS_AT - PKS_DH - PKS_KR - PKS_PP - PKS_Docking_Cterm
- ladSVII (AFL48533.1): laidlomycin polyketide synthase (module 10). predicted role: biosynthetic; domain order PKS_Docking_Nterm - PKS_KS(Modular-KS) - PKS_AT - PKS_KR - ACP - PKS_Docking_Cterm
- ladE (AFL48549.1): cytochrome P450 hydroxylase. predicted role: biosynthetic, additional; domains p450
- ladRII (AFL48534.1): transcription regulator (SARP family). predicted role: regulatory
- ladF (AFL48535.1): hypothetical protein
- ladG (AFL48536.1): putative acyl transferase. predicted role: biosynthetic, additional; domain order Condensation_Starter
- AFL48537.1: putative membrane protein. predicted role: other
- AFL48538.1: putative major facilitator superfamily transporter. predicted role: transport
- AFL48539.1: putative succinic semialdehyde dehydrogenase. predicted role: biosynthetic, additional; domains Aldedh
- AFL48540.1: hypothetical protein
- AFL48541.1: hypothetical protein
- AFL48542.1: putative dihydroxyacetone kinase
- AFL48543.1: putative peptide transporter (ATP-binding subunit). predicted role: transport
- AFL48551.1: peptide transporter (peptide-binding subunit)

References: PMID 17342048